beta-D-GlcA-(1->3)-alpha-D-GalNAc-(1->6)-alpha-D-GalNAc-diphospho-ditrans,octacis-undecaprenol (cpd31804) in ModelSEED biochemistry

formula C77H123N2O23P2, charge -3, mass 1506.766; SMILES CC(=O)N[C@H]1[C@@H](OP(=O)([O-])OP(=O)([O-])OC/C=C(/C)CC/C=C(/C)CC/C=C(/C)CC/C=C(/C)CC/C=C(/C)CC/C=C(/C)CC/C=C(/C)CC/C=C(/C)CC/C=C(\C)CC/C=C(\C)CCC=C(C)C)O[C@H](CO[C@@H]2O[C@H](CO)[C@H](O)[C@H](O[C@@H]3O[C@H](C(=O)[O-])[C@@H](O)[C@H](O)[C@H]3O)[C@H]2NC(C)=O)[C@H](O)[C@@H]1O; InChIKey JENBVMGOXAUBFJ-ILZODKEJSA-K

Synonyms: beta-D-GlcA-(1->3)-alpha-D-GalNAc-(1->6)-alpha-D-GalNAc-PP-Und; beta-D-glucuronosyl-(1->3)-N-acetyl-alpha-D-galactosaminyl-(1->6)-N-acetyl-alpha-D-galactosaminyl-diphospho-ditrans,octacis-undecaprenol

MetaCyc CPD-19350

Formed in:
- UDPglucuronate + N-acetyl-alpha-D-galactosaminyl-(1->6)-N-acetyl-alpha-D-galactosaminyl-diphospho-ditrans,octacis-undecaprenol <=> UDP + H+ + beta-D-GlcA-(1->3)-alpha-D-GalNAc-(1->6)-alpha-D-GalNAc-diphospho-ditrans,octacis-undecaprenol (rxn43267)
Consumed in:
- UDPglucuronate + beta-D-GlcA-(1->3)-alpha-D-GalNAc-(1->6)-alpha-D-GalNAc-diphospho-ditrans,octacis-undecaprenol <=> UDP + H+ + beta-D-GlcA-(1->4)-beta-D-GlcA-(1->3)-alpha-D-GalNAc-(1->6)-alpha-D-GalNAc-diphospho-ditrans,octacis-undecaprenol (rxn48142)